Drug: Dilazep (INN)
KEGG drug D07843

## Properties
- Formula: C31H44N2O10
- Exact mass: 604.2996
- Mol weight: 604.69

## Efficacy
- Vasodilator (coronary)

## Targets
- SLC29A1 (ENT1)

## Classification
- Anatomical Therapeutic Chemical (ATC) classification > C CARDIOVASCULAR SYSTEM > C01 CARDIAC THERAPY > C01D VASODILATORS USED IN CARDIAC DISEASES > C01DX Other vasodilators used in cardiac diseases > C01DX10 Dilazep
- Target-based classification of drugs > Transporters > Solute carrier family > SLC29 > SLC29A1 (ENT1)

## Comment
- ATC code: C01DX10
- Chemical structure group: DG00237
- Product (DG00237): D02631<JP>

## Cross-references
- CAS: 35898-87-4
- PubChem: 96024540
- PDB-CCD: 8DZ[PDBj]
- LigandBox: D07843
- NIKKAJI: J19.442E
